Organism: Gloeobacter violaceus (strain ATCC 29082 / PCC 7421)

Sub-pathway: AMP from ADP
Step 1 of 1: Adenylate kinase, gene adk (gll1392), UniProt Q7NKT5, EC 2.7.4.3
  AMP + ATP = 2 ADP [RHEA:12973]
  Location: Cytoplasm
  Evidence for the pathway: by sequence model

Sub-pathway: AMP from adenine
Step 1 of 1: Adenine phosphoribosyltransferase, gene apt (glr2747), UniProt Q7NGZ0, EC 2.4.2.7
  AMP + diphosphate = 5-phospho-alpha-D-ribose 1-diphosphate + adenine [RHEA:16609]
  Location: Cytoplasm
  Evidence for the pathway: by sequence model

Pathway: AMP biosynthesis via salvage pathway (purine metabolism) in Gloeobacter violaceus (strain ATCC 29082 / PCC 7421).
